SEC11C: pathway-derived functional interactions
Reactome functional interaction network. Organism: Homo sapiens.

- SEC11C acts on [catalysis] AVP, DDOST, FAU, GCG, GHRL, GIP, OXT, RPL10, RPL10A, RPL11, RPL12, RPL13, RPL13A, RPL14, RPL15, RPL17, RPL18, RPL18A, RPL19, RPL21, RPL22, RPL23, RPL23A, RPL24, RPL26, RPL27, RPL27A, RPL28, RPL29, RPL3, RPL30, RPL31, RPL32, RPL34, RPL35, RPL35A, RPL36, RPL36A, RPL37, RPL37A, RPL38, RPL39, RPL4, RPL41, RPL5, RPL6, RPL7, RPL7A, RPL8, RPL9, RPLP0, RPLP1, RPLP2, RPN1, RPN2, RPS10, RPS11, RPS12, RPS13, RPS14, RPS15, RPS15A, RPS16, RPS17, RPS18, RPS19, RPS2, RPS20, RPS21, RPS23, RPS24, RPS25, RPS26, RPS27, RPS27A, RPS28, RPS29, RPS3, RPS3A, RPS4X, RPS4Y1, RPS5, RPS6, RPS7, RPS8, RPS9, RPSA, SEC61B, SEC61G, SSR1, SSR2, SSR3, SSR4, TRAM1, UBA52.
- SEC11C is functionally linked, without direction, to [same complex] SEC11A, SPCS1, SPCS2, SPCS3.